One subsystem of iYO844, a genome-scale metabolic model of Bacillus subtilis subsp. subtilis str. 168: 99 reactions and 55 genes.

reaction | equation | compartment | EC | gene rule | PMID
Glycerophosphodiester phosphodiesterase (Glycerophosphoglycerol) | Glycerophosphoglycerol + H2O -> Glycerol 3-phosphate + Glycerol + H+ | cytosol | 3.1.4.46 | glpQA [BSU02130] | -
CDPdiacylglycerolsn glycerol 3 phosphate 3 phosphatidyltransferase | 0.01 CDPdiacylglycerol B subtilis + Glycerol 3-phosphate -> CMP + H+ + 0.01 Phosphatidylglycerophosphate B subtilis | cytosol | - | pgsA [BSU16920] | -
Phosphatidylglycerophosphate phosphohydrolase | H2O + 0.01 Phosphatidylglycerophosphate B subtilis -> 0.01 Phosphatidylglycerol B subtils + Phosphate | cytosol | - | - | -
Cardiolipin synthase | 0.02 Phosphatidylglycerol B subtils -> 0.01 Cardiolipin B subtilis + Glycerol | cytosol | - | clsB [BSU37190] or clsC [BSU37240] or clsA [BSU36590] | -
Lysylphosphatidylglycerol synthesis | ATP + L-Lysine + 0.01 Phosphatidylglycerol B subtils -> AMP + H+ + 0.01 Lysylphophatidylglycerol + Diphosphate | cytosol | - | BG12900 | -
Glycerol 3 phosphate O acyltransferase | 0.07 Iso C170 CoA + 0.17 Anteiso C170 CoA + 0.01 Iso C140 CoA + 0.2 Iso C150 CoA + 0.34 Anteiso C150 CoA + 0.05 Iso C160 CoA + Glycerol 3-phosphate + 0.1 Palmitoyl-CoA (n-C16:0CoA) + 0.03 Stearyl CoA n C180CoA + 0.03 Tetradecanoyl-CoA (n-C14:0CoA) -> 0.01 1 Acyl sn glycerol 3 phsophate + Coenzyme A | cytosol | - | - | -
1 acylglycerol 3 phosphate O acyltransferase | 0.01 1 Acyl sn glycerol 3 phsophate + 0.07 Iso C170 CoA + 0.17 Anteiso C170 CoA + 0.01 Iso C140 CoA + 0.2 Iso C150 CoA + 0.34 Anteiso C150 CoA + 0.05 Iso C160 CoA + 0.1 Palmitoyl-CoA (n-C16:0CoA) + 0.03 Stearyl CoA n C180CoA + 0.03 Tetradecanoyl-CoA (n-C14:0CoA) <-> 0.01 1 2 diacyl sn glycerol 3 phosphate + Coenzyme A | cytosol | - | plsC [BSU09540] | -
Phosphatidic acid phosphatase | 0.01 1 2 diacyl sn glycerol 3 phosphate + H2O -> 0.01 1 2 diacylglycerol + Phosphate | cytosol | - | - | -
Diacylglycerol kinase | 0.01 1 2 diacylglycerol + ATP -> 0.01 1 2 diacyl sn glycerol 3 phosphate + ADP + H+ | cytosol | - | unpK [BSU25310] | -
Phosphatidate cytidylyltransferase | 0.01 1 2 diacyl sn glycerol 3 phosphate + CTP + H+ -> 0.01 CDPdiacylglycerol B subtilis + Diphosphate | cytosol | - | cdsA [BSU16540] | -
CDPdiacylglycerol serine O phosphatidyltransferase | 0.01 CDPdiacylglycerol B subtilis + L-Serine -> CMP + H+ + 0.01 Phosphatidylserine B subtilis | cytosol | - | pssA [BSU02270] | -
Phosphatidylserine decarboxylase | 0.01 Phosphatidylserine B subtilis -> CO2 + 0.01 Phosphatidylethanolamine B subtilis | cytosol | - | psd [BSU02290] | -
UDP glucosyltransferase  monoglucosyl | 0.01 1 2 diacylglycerol + UDPglucose -> H+ + 0.01 Monoglucosyl 1 2 diacylglycerol + UDP | cytosol | - | ugtP [BSU21920] | -
UDP glucosyltransferase  triglucosyl | 0.01 1 2 diacylglycerol + 3 UDPglucose -> 3 H+ + 0.01 Triglucosyl 1 2 diacylglycerol + 3 UDP | cytosol | - | ugtP [BSU21920] | -
UDP glucosyltransferase  diglucosyl | 0.01 1 2 diacylglycerol + 2 UDPglucose -> 0.01 Diglucosyl 1 2 diacylglycerol + 2 H+ + 2 UDP | cytosol | - | ugtP [BSU21920] | -
Glycerophosphodiester phosphodiesterase (Glycerophosphocholine) | Sn-Glycero-3-phosphocholine + H2O -> Choline + Glycerol 3-phosphate + H+ | cytosol | 3.1.4.46, 3.1.4.2 | glpQA [BSU02130] | -
Hydroxymethylglutaryl-CoA lyase | Hydroxymethylglutaryl CoA -> Acetoacetate + Acetyl-CoA | cytosol | 4.1.3.4 | ldeG [BSU18230] | -
2-Methylacetyl-CoA thiolase | 2-Methyl-3-acetoacetyl-CoA + Coenzyme A <-> Acetyl-CoA + Propanoyl-CoA | cytosol | 2.3.1.9, 2.3.1.16 | fadA [BSU32830] | -
Acetyl-CoA C-acyltransferase (butanoyl-CoA) (r) | Acetyl-CoA + Butanoyl-CoA <-> 3-Oxohexanoyl-CoA + Coenzyme A | cytosol | 2.3.1.9, 2.3.1.16 | fadA [BSU32830] | -
3-hydroxyacyl-CoA dehydrogenase (3-oxohexanoyl-CoA) | 3-Oxohexanoyl-CoA + H+ + Nicotinamide adenine dinucleotide - reduced <-> (S)-3-Hydroxyhexanoyl-CoA + Nicotinamide adenine dinucleotide | cytosol | 1.1.1.35, 1.1.1.211 | fadN [BSU32840] | -
3-hydroxyacyl-CoA dehydratase (3-hydroxyhexanoyl-CoA) | (S)-3-Hydroxyhexanoyl-CoA <-> H2O + Trans-Hex-2-enoyl-CoA | cytosol | 4.2.1.17, 4.2.1.74 | fadB [BSU28540] or ldeF [BSU18220] | -
Acyl-CoA dehydrogenase (hexanoyl-CoA) | H+ + Trans-Hex-2-enoyl-CoA + Nicotinamide adenine dinucleotide - reduced <-> Hexanoyl-CoA (n-C6:0CoA) + Nicotinamide adenine dinucleotide | cytosol | 1.3.1.44 | acdA [BSU37170] or mmgC [BSU24150] | -
Acetyl-CoA C-acyltransferase (hexanoyl-CoA) (r) | Acetyl-CoA + Hexanoyl-CoA (n-C6:0CoA) <-> 3-Oxooctanoyl-CoA + Coenzyme A | cytosol | 2.3.1.9 | fadA [BSU32830] | -
3-hydroxyacyl-CoA dehydrogenase (3-oxooctanoyl-CoA) | 3-Oxooctanoyl-CoA + H+ + Nicotinamide adenine dinucleotide - reduced <-> (S)-3-Hydroxyoctanoyl-CoA + Nicotinamide adenine dinucleotide | cytosol | 1.1.1.35, 1.1.1.211 | fadN [BSU32840] | -
3-hydroxyacyl-CoA dehydratase (3-hydroxyoctanoyl-CoA) | (S)-3-Hydroxyoctanoyl-CoA <-> H2O + Trans-Oct-2-enoyl-CoA | cytosol | 4.2.1.17, 4.2.1.74 | ldeF [BSU18220] or fadB [BSU28540] | -
Acyl-CoA dehydrogenase (octanoyl-CoA) | Nicotinamide adenine dinucleotide + Octanoyl-CoA (n-C8:0CoA) <-> H+ + Nicotinamide adenine dinucleotide - reduced + Trans-Oct-2-enoyl-CoA | cytosol | 1.3.99.3 | mmgC [BSU24150] or acdA [BSU37170] | -
Acetyl-CoA C-acyltransferase (octanoyl-CoA) (r) | Acetyl-CoA + Octanoyl-CoA (n-C8:0CoA) <-> 3-Oxodecanoyl-CoA + Coenzyme A | cytosol | 2.3.1.9, 2.3.1.16 | fadA [BSU32830] | -
3-hydroxyacyl-CoA dehydrogenase (3-oxodecanoyl-CoA) | 3-Oxodecanoyl-CoA + H+ + Nicotinamide adenine dinucleotide - reduced <-> (S)-3-Hydroxydecanoyl-CoA + Nicotinamide adenine dinucleotide | cytosol | 1.1.1.35, 1.1.1.211 | fadN [BSU32840] | -
3-hydroxyacyl-CoA dehydratase (3-hydroxydecanoyl-CoA) | (S)-3-Hydroxydecanoyl-CoA <-> Trans-Dec-2-enoyl-CoA + H2O | cytosol | 4.2.1.17, 4.2.1.74 | ldeF [BSU18220] or fadB [BSU28540] | -
Acyl CoA dehydrogenase  decanoyl CoA | Decanoyl CoA + Nicotinamide adenine dinucleotide <-> Trans-Dec-2-enoyl-CoA + H+ + Nicotinamide adenine dinucleotide - reduced | cytosol | 1.3.99.3 | acdA [BSU37170] or mmgC [BSU24150] | -
Acetyl CoA C acyltransferase  decanoyl CoA | Acetyl-CoA + Decanoyl CoA <-> 3-Oxododecanoyl-CoA + Coenzyme A | cytosol | 2.3.1.16 | fadA [BSU32830] | -
3-hydroxyacyl-CoA dehydrogenase (3-oxododecanoyl-CoA) | 3-Oxododecanoyl-CoA + H+ + Nicotinamide adenine dinucleotide - reduced <-> (S)-3-Hydroxydodecanoyl-CoA + Nicotinamide adenine dinucleotide | cytosol | 1.1.1.35, 1.1.1.211 | fadN [BSU32840] | -
3 hydroxyacyl CoA dehydratase  3 hydroxydodecanoyl CoA | (S)-3-Hydroxydodecanoyl-CoA <-> H2O + Trans Dodec 2 enoyl CoA | cytosol | 4.2.1.17, 4.2.1.74 | fadB [BSU28540] or ldeF [BSU18220] | -
Acyl CoA dehydrogenase  dodecanoyl CoA | Dodecanoyl CoA n C120CoA + Nicotinamide adenine dinucleotide <-> H+ + Nicotinamide adenine dinucleotide - reduced + Trans Dodec 2 enoyl CoA | cytosol | - | mmgC [BSU24150] or acdA [BSU37170] | -
Acetyl CoA C acyltransferase  dodecanoyl CoA | Acetyl-CoA + Dodecanoyl CoA n C120CoA <-> 3-Oxotetradecanoyl-CoA + Coenzyme A | cytosol | - | fadA [BSU32830] | -
3-hydroxyacyl-CoA dehydrogenase (3-oxotetradecanoyl-CoA) | 3-Oxotetradecanoyl-CoA + H+ + Nicotinamide adenine dinucleotide - reduced <-> (S)-3-Hydroxytetradecanoyl-CoA + Nicotinamide adenine dinucleotide | cytosol | 1.1.1.35, 1.1.1.211 | fadN [BSU32840] | -
3-hydroxyacyl-CoA dehydratase (3-hydroxytetradecanoyl-CoA) | (S)-3-Hydroxytetradecanoyl-CoA <-> H2O + Trans-Tetradec-2-enoyl-CoA | cytosol | 4.2.1.17, 4.2.1.74 | ldeF [BSU18220] or fadB [BSU28540] | -
Acyl-CoA dehydrogenase (tetradecanoyl-CoA) | Nicotinamide adenine dinucleotide + Tetradecanoyl-CoA (n-C14:0CoA) <-> H+ + Nicotinamide adenine dinucleotide - reduced + Trans-Tetradec-2-enoyl-CoA | cytosol | 1.3.99.3 | acdA [BSU37170] or mmgC [BSU24150] | -
Acetyl-CoA C-acyltransferase (tetradecanoyl-CoA) (r) | Acetyl-CoA + Tetradecanoyl-CoA (n-C14:0CoA) <-> 3-Oxohexadecanoyl-CoA + Coenzyme A | cytosol | 2.3.1.9, 2.3.1.16, 2.3.1.155 | fadA [BSU32830] | -
3-hydroxyacyl-CoA dehydrogenase (3-oxohexadecanoyl-CoA) | 3-Oxohexadecanoyl-CoA + H+ + Nicotinamide adenine dinucleotide - reduced <-> (S)-3-Hydroxyhexadecanoyl-CoA + Nicotinamide adenine dinucleotide | cytosol | 1.1.1.35, 1.1.1.211 | fadN [BSU32840] | -
3-hydroxyacyl-CoA dehydratase (3-hydroxyhexadecanoyl-CoA) | (S)-3-Hydroxyhexadecanoyl-CoA <-> H2O + Trans-Hexadec-2-enoyl-CoA | cytosol | 4.2.1.17, 4.2.1.74 | ldeF [BSU18220] or fadB [BSU28540] | -
Acyl-CoA dehydrogenase (hexadecanoyl-CoA) | Nicotinamide adenine dinucleotide + Palmitoyl-CoA (n-C16:0CoA) <-> H+ + Trans-Hexadec-2-enoyl-CoA + Nicotinamide adenine dinucleotide - reduced | cytosol | - | mmgC [BSU24150] or acdA [BSU37170] | -
Acetyl-CoA C-acetyltransferase | 2 Acetyl-CoA <-> Acetoacetyl-CoA + Coenzyme A | cytosol | 2.3.1.9 | mmgA [BSU24170] | -
3 hydroxyacyl CoA dehydrogenase  acetoacetyl CoA | Acetoacetyl-CoA + H+ + Nicotinamide adenine dinucleotide - reduced <-> S 3 Hydroxybutyryl CoA + Nicotinamide adenine dinucleotide | cytosol | 1.1.1.35 | fadN [BSU32840] or mmgB [BSU24160] | -
3 hydroxyacyl CoA dehydratase  3 hydroxybutanoyl CoA | S 3 Hydroxybutyryl CoA <-> Crotonoyl-CoA + H2O | cytosol | 4.2.1.150, 4.2.1.17, 4.2.1.55 | ldeF [BSU18220] or fadB [BSU28540] | -
Acyl-CoA dehydrogenase (butanoyl-CoA) | Crotonoyl-CoA + H+ + Nicotinamide adenine dinucleotide - reduced <-> Butanoyl-CoA + Nicotinamide adenine dinucleotide | cytosol | 1.3.1.44, 1.3.99.2, 1.3.1.9 | fadE [BSU32820] or mmgC [BSU24150] or acdA [BSU37170] or ldeJ [BSU18260] or ydbM [BSU04520] | -
Acetyl-CoA carboxylase | Acetyl-CoA + ATP + Bicarbonate -> ADP + H+ + Malonyl CoA + Phosphate | cytosol | 6.4.1.2 | (accA [BSU29200] and accD [BSU29210]) and accB [BSU24350] and accC [BSU24340] and birA [BSU22440] | -
B-ketoacyl synthetase (Iso-C14:0) | 14 H+ + Isobutyryl-CoA + 5 Malonyl CoA + 10 Nicotinamide adenine dinucleotide phosphate - reduced -> 5 CO2 + 6 Coenzyme A + Fatty acid (Iso-C14:0) + 4 H2O + 10 Nicotinamide adenine dinucleotide phosphate | cytosol | 2.3.1.41 | (fabD [BSU15900] and fabF [BSU11340] and fabG [BSU15910] and fabHA [BSU11330] and fabI [BSU11720] and ycsD [BSU04030]) or (fabD [BSU15900] and fabF [BSU11340] and fabG [BSU15910] and fabHB [BSU10170] and fabL [BSU08650] and fabZ [BSU36370]) | -
Fatty acid  CoA ligase  Iso C140 | ATP + Coenzyme A + Fatty acid (Iso-C14:0) <-> AMP + Iso C140 CoA + Diphosphate | cytosol | - | ldeI [BSU18250] or yhfT [BSU10360] or lcfA [BSU28560] or lcfB [BSU10270] | -
B-ketoacyl synthetase (octadecanoate) | Acetyl-CoA + 23 H+ + 8 Malonyl CoA + 16 Nicotinamide adenine dinucleotide phosphate - reduced -> 8 CO2 + 9 Coenzyme A + 7 H2O + 16 Nicotinamide adenine dinucleotide phosphate + Octadecanoate (n-C18:0) | cytosol | 2.3.1.41 | (fabD [BSU15900] and fabF [BSU11340] and fabG [BSU15910] and fabHA [BSU11330] and fabI [BSU11720] and ycsD [BSU04030]) or (fabD [BSU15900] and fabF [BSU11340] and fabG [BSU15910] and fabHB [BSU10170] and fabL [BSU08650] and fabZ [BSU36370]) | -
Fatty acid  CoA ligase  octadecanoate | ATP + Coenzyme A + Octadecanoate (n-C18:0) <-> AMP + Diphosphate + Stearyl CoA n C180CoA | cytosol | 6.2.1.3 | lcfB [BSU10270] or yhfT [BSU10360] or ldeI [BSU18250] or lcfA [BSU28560] | -
B-ketoacyl synthetase (n-C18:1) | Acetyl-CoA + 22 H+ + 8 Malonyl CoA + 15 Nicotinamide adenine dinucleotide phosphate - reduced -> 8 CO2 + 9 Coenzyme A + 7 H2O + 15 Nicotinamide adenine dinucleotide phosphate + Octadecenoate (n-C18:1) | cytosol | - | (fabD [BSU15900] and fabF [BSU11340] and fabG [BSU15910] and fabHB [BSU10170] and fabL [BSU08650] and fabZ [BSU36370]) or (fabD [BSU15900] and fabF [BSU11340] and fabG [BSU15910] and fabHA [BSU11330] and fabI [BSU11720] and ycsD [BSU04030]) | -
Fatty acid  CoA ligase  octadecenoate | ATP + Coenzyme A + Octadecenoate (n-C18:1) <-> AMP + Octadecenoyl-CoA (n-C18:1CoA) + Diphosphate | cytosol | - | ldeI [BSU18250] or lcfB [BSU10270] or yhfT [BSU10360] or lcfA [BSU28560] | -
B-ketoacyl synthetase (n-C14:0) | Acetyl-CoA + 17 H+ + 6 Malonyl CoA + 12 Nicotinamide adenine dinucleotide phosphate - reduced -> 6 CO2 + 7 Coenzyme A + 5 H2O + 12 Nicotinamide adenine dinucleotide phosphate + Tetradecanoate (n-C14:0) | cytosol | 2.3.1.41 | (fabD [BSU15900] and fabF [BSU11340] and fabG [BSU15910] and fabHA [BSU11330] and fabI [BSU11720] and ycsD [BSU04030]) or (fabD [BSU15900] and fabF [BSU11340] and fabG [BSU15910] and fabHB [BSU10170] and fabL [BSU08650] and fabZ [BSU36370]) | -
Fatty acid  CoA ligase  tetradecanoate | ATP + Coenzyme A + Tetradecanoate (n-C14:0) <-> AMP + Diphosphate + Tetradecanoyl-CoA (n-C14:0CoA) | cytosol | - | yhfT [BSU10360] or lcfB [BSU10270] or ldeI [BSU18250] or lcfA [BSU28560] | -
B-ketoacyl synthetase (Iso-C15:0) | 14 H+ + Isovaleryl-CoA + 5 Malonyl CoA + 10 Nicotinamide adenine dinucleotide phosphate - reduced -> 5 CO2 + 6 Coenzyme A + Fatty acid (Iso-C15:0) + 4 H2O + 10 Nicotinamide adenine dinucleotide phosphate | cytosol | 2.3.1.41 | (fabD [BSU15900] and fabF [BSU11340] and fabG [BSU15910] and fabHB [BSU10170] and fabL [BSU08650] and fabZ [BSU36370]) or (fabD [BSU15900] and fabF [BSU11340] and fabG [BSU15910] and fabHA [BSU11330] and fabI [BSU11720] and ycsD [BSU04030]) | -
Fatty acid  CoA ligase  Iso C150 | ATP + Coenzyme A + Fatty acid (Iso-C15:0) <-> AMP + Iso C150 CoA + Diphosphate | cytosol | - | yhfT [BSU10360] or ldeI [BSU18250] or lcfA [BSU28560] or lcfB [BSU10270] | -
B-ketoacyl synthetase (Anteiso-C15:0) | 2-Methylbutanoyl-CoA + 14 H+ + 5 Malonyl CoA + 10 Nicotinamide adenine dinucleotide phosphate - reduced -> 5 CO2 + 6 Coenzyme A + Fatty acid (Anteiso-C15:0) + 4 H2O + 10 Nicotinamide adenine dinucleotide phosphate | cytosol | 2.3.1.41 | (fabD [BSU15900] and fabF [BSU11340] and fabG [BSU15910] and fabHA [BSU11330] and fabI [BSU11720] and ycsD [BSU04030]) or (fabD [BSU15900] and fabF [BSU11340] and fabG [BSU15910] and fabHB [BSU10170] and fabL [BSU08650] and fabZ [BSU36370]) | -
Fatty acid  CoA ligase  anteiso C150 | ATP + Coenzyme A + Fatty acid (Anteiso-C15:0) <-> AMP + Anteiso C150 CoA + Diphosphate | cytosol | - | lcfA [BSU28560] or ldeI [BSU18250] or yhfT [BSU10360] or lcfB [BSU10270] | -
B-ketoacyl synthetase (Iso-C16:1) | 16 H+ + Isobutyryl-CoA + 6 Malonyl CoA + 11 Nicotinamide adenine dinucleotide phosphate - reduced -> 6 CO2 + 7 Coenzyme A + Fatty acid (Iso-C16:1) + 5 H2O + 11 Nicotinamide adenine dinucleotide phosphate | cytosol | 2.3.1.41 | (fabD [BSU15900] and fabF [BSU11340] and fabG [BSU15910] and fabHB [BSU10170] and fabL [BSU08650] and fabZ [BSU36370]) or (fabD [BSU15900] and fabF [BSU11340] and fabG [BSU15910] and fabHA [BSU11330] and fabI [BSU11720] and ycsD [BSU04030]) | -
Fatty acid  CoA ligase  Iso C161 | ATP + Coenzyme A + Fatty acid (Iso-C16:1) <-> AMP + Iso C161 CoA + Diphosphate | cytosol | - | lcfA [BSU28560] or ldeI [BSU18250] or lcfB [BSU10270] or yhfT [BSU10360] | -
B-ketoacyl synthetase (Iso-C16:0) | 17 H+ + Isobutyryl-CoA + 6 Malonyl CoA + 12 Nicotinamide adenine dinucleotide phosphate - reduced -> 6 CO2 + 7 Coenzyme A + Fatty acid (iso-C16:0) + 5 H2O + 12 Nicotinamide adenine dinucleotide phosphate | cytosol | 2.3.1.41 | (fabD [BSU15900] and fabF [BSU11340] and fabG [BSU15910] and fabHA [BSU11330] and fabI [BSU11720] and ycsD [BSU04030]) or (fabD [BSU15900] and fabF [BSU11340] and fabG [BSU15910] and fabHB [BSU10170] and fabL [BSU08650] and fabZ [BSU36370]) | -
Fatty acid  CoA ligase  Iso C160 | ATP + Coenzyme A + Fatty acid (iso-C16:0) <-> AMP + Iso C160 CoA + Diphosphate | cytosol | - | lcfB [BSU10270] or yhfT [BSU10360] or ldeI [BSU18250] or lcfA [BSU28560] | -
B-ketoacyl synthetase (n-C16:1) | Acetyl-CoA + 19 H+ + 7 Malonyl CoA + 13 Nicotinamide adenine dinucleotide phosphate - reduced -> 7 CO2 + 8 Coenzyme A + 6 H2O + Hexadecenoate (n-C16:1) + 13 Nicotinamide adenine dinucleotide phosphate | cytosol | - | (fabD [BSU15900] and fabF [BSU11340] and fabG [BSU15910] and fabHA [BSU11330] and fabI [BSU11720] and ycsD [BSU04030]) or (fabD [BSU15900] and fabF [BSU11340] and fabG [BSU15910] and fabHB [BSU10170] and fabL [BSU08650] and fabZ [BSU36370]) | -
Fatty acid  CoA ligase  hexadecenoate | ATP + Coenzyme A + Hexadecenoate (n-C16:1) <-> AMP + Hexadecenoyl-CoA (n-C16:1CoA) + Diphosphate | cytosol | - | lcfA [BSU28560] or lcfB [BSU10270] or yhfT [BSU10360] or ldeI [BSU18250] | -
B-ketoacyl synthetase (palmitate, n-C16:0) | Acetyl-CoA + 20 H+ + 7 Malonyl CoA + 14 Nicotinamide adenine dinucleotide phosphate - reduced -> 7 CO2 + 8 Coenzyme A + 6 H2O + Hexadecanoate (n-C16:0) + 14 Nicotinamide adenine dinucleotide phosphate | cytosol | 2.3.1.85, 2.3.1.41 | (fabD [BSU15900] and fabF [BSU11340] and fabG [BSU15910] and fabI [BSU11720] and ycsD [BSU04030]) or (fabD [BSU15900] and fabF [BSU11340] and fabG [BSU15910] and fabHB [BSU10170] and fabL [BSU08650] and fabZ [BSU36370]) | -
Fatty acid  CoA ligase  hexadecanoate | ATP + Coenzyme A + Hexadecanoate (n-C16:0) <-> AMP + Palmitoyl-CoA (n-C16:0CoA) + Diphosphate | cytosol | 6.2.1.3 | lcfB [BSU10270] or yhfT [BSU10360] or ldeI [BSU18250] or lcfA [BSU28560] | -
B-ketoacyl synthetase (Iso-C17:1) | 16 H+ + Isovaleryl-CoA + 6 Malonyl CoA + 11 Nicotinamide adenine dinucleotide phosphate - reduced -> 6 CO2 + 7 Coenzyme A + Fatty acid (Iso-C17:1) + 5 H2O + 11 Nicotinamide adenine dinucleotide phosphate | cytosol | 2.3.1.41 | (fabD [BSU15900] and fabF [BSU11340] and fabG [BSU15910] and fabHB [BSU10170] and fabL [BSU08650] and fabZ [BSU36370]) or (fabD [BSU15900] and fabF [BSU11340] and fabG [BSU15910] and fabHA [BSU11330] and fabI [BSU11720] and ycsD [BSU04030]) | -
Fatty acid  CoA ligase  Iso C171 | ATP + Coenzyme A + Fatty acid (Iso-C17:1) <-> AMP + Iso C171 CoA + Diphosphate | cytosol | - | lcfB [BSU10270] or yhfT [BSU10360] or ldeI [BSU18250] or lcfA [BSU28560] | -
B-ketoacyl synthetase (Anteiso-C17:1) | 2-Methylbutanoyl-CoA + 16 H+ + 6 Malonyl CoA + 11 Nicotinamide adenine dinucleotide phosphate - reduced -> 6 CO2 + 7 Coenzyme A + Fatty acid (Anteiso-C17:1) + 5 H2O + 11 Nicotinamide adenine dinucleotide phosphate | cytosol | 2.3.1.41 | (fabD [BSU15900] and fabF [BSU11340] and fabG [BSU15910] and fabHA [BSU11330] and fabI [BSU11720] and ycsD [BSU04030]) or (fabD [BSU15900] and fabF [BSU11340] and fabG [BSU15910] and fabHB [BSU10170] and fabL [BSU08650] and fabZ [BSU36370]) | -
Fatty acid  CoA ligase  anteiso C171 | ATP + Coenzyme A + Fatty acid (Anteiso-C17:1) <-> AMP + Anteiso C171 CoA + Diphosphate | cytosol | - | lcfB [BSU10270] or yhfT [BSU10360] or ldeI [BSU18250] or lcfA [BSU28560] | -
B-ketoacyl synthetase (Iso-C17:0) | 17 H+ + Isovaleryl-CoA + 6 Malonyl CoA + 12 Nicotinamide adenine dinucleotide phosphate - reduced -> 6 CO2 + 7 Coenzyme A + Fatty acid (Iso-C17:0) + 5 H2O + 12 Nicotinamide adenine dinucleotide phosphate | cytosol | 2.3.1.41 | (fabD [BSU15900] and fabF [BSU11340] and fabG [BSU15910] and fabHA [BSU11330] and fabI [BSU11720] and ycsD [BSU04030]) or (fabD [BSU15900] and fabF [BSU11340] and fabG [BSU15910] and fabHB [BSU10170] and fabL [BSU08650] and fabZ [BSU36370]) | -
Fatty acid  CoA ligase  Iso C170 | ATP + Coenzyme A + Fatty acid (Iso-C17:0) <-> AMP + Iso C170 CoA + Diphosphate | cytosol | - | yhfT [BSU10360] or ldeI [BSU18250] or lcfB [BSU10270] or lcfA [BSU28560] | -
B-ketoacyl synthetase (Anteiso-C17:0) | 2-Methylbutanoyl-CoA + 17 H+ + 6 Malonyl CoA + 12 Nicotinamide adenine dinucleotide phosphate - reduced -> 6 CO2 + 7 Coenzyme A + Fatty acid (Anteiso-C17:0) + 5 H2O + 12 Nicotinamide adenine dinucleotide phosphate | cytosol | 2.3.1.41 | (fabD [BSU15900] and fabF [BSU11340] and fabG [BSU15910] and fabI [BSU11720] and ycsD [BSU04030]) or (fabD [BSU15900] and fabF [BSU11340] and fabG [BSU15910] and fabHB [BSU10170] and fabL [BSU08650] and fabZ [BSU36370]) | -
Fatty acid  CoA ligase  anteiso C170 | ATP + Coenzyme A + Fatty acid (Anteiso-C17:0) <-> AMP + Anteiso C170 CoA + Diphosphate | cytosol | - | lcfA [BSU28560] or lcfB [BSU10270] or yhfT [BSU10360] or ldeI [BSU18250] | -
2-C-methyl-D-erythritol 2,4-cyclodiphosphate synthase | 2-phospho-4-(cytidine 5'-diphospho)-2-C-methyl-D-erythritol -> 2-C-methyl-D-erythritol 2,4-cyclodiphosphate + CMP | cytosol | 4.6.1.12 | ispF [BSU00910] | -
2C-methyl-D-erythritol 2,4 cyclodiphosphate dehydratase | 2-C-methyl-D-erythritol 2,4-cyclodiphosphate + Nicotinamide adenine dinucleotide - reduced -> 1-hydroxy-2-methyl-2-(E)-butenyl 4-diphosphate + H2O + Nicotinamide adenine dinucleotide | cytosol | - | ispG [BSU25070] | -
1-hydroxy-2-methyl-2-(E)-butenyl 4-diphosphate reductase (dmpp) | 1-hydroxy-2-methyl-2-(E)-butenyl 4-diphosphate + H+ + Nicotinamide adenine dinucleotide - reduced -> Dimethylallyl diphosphate + H2O + Nicotinamide adenine dinucleotide | cytosol | 1.17.1.2 | ispH [BSU25160] | -
Dimethylallyltranstransferase | Dimethylallyl diphosphate + Isopentenyl diphosphate -> Geranyl diphosphate + Diphosphate | cytosol | 2.5.1.1 | ispA [BSU24280] | -
Geranyltranstransferase | Geranyl diphosphate + Isopentenyl diphosphate -> Farnesyl diphosphate + Diphosphate | cytosol | 2.5.1.10 | ispA [BSU24280] | -
Farnesyltranstransferase | Farnesyl diphosphate + Isopentenyl diphosphate -> Geranylgeranyl diphosphate + Diphosphate | cytosol | 2.5.1.29 | - | -
Geranylgeranyltranstransferase | Geranylgeranyl diphosphate + Isopentenyl diphosphate -> All trans Pentaprenyl diphosphate + Diphosphate | cytosol | 2.5.1.81 | - | -
Trans pentaprenyltranstransferase | Isopentenyl diphosphate + All trans Pentaprenyl diphosphate -> All trans Hexaprenyl diphosphate + Diphosphate | cytosol | 2.5.1.- | - | -
Isopentenyl-diphosphate D-isomerase | Isopentenyl diphosphate <-> Dimethylallyl diphosphate | cytosol | 5.3.3.2 | fni [BSU22870] | -
1-hydroxy-2-methyl-2-(E)-butenyl 4-diphosphate reductase (ipdp) | 1-hydroxy-2-methyl-2-(E)-butenyl 4-diphosphate + H+ + Nicotinamide adenine dinucleotide - reduced -> H2O + Isopentenyl diphosphate + Nicotinamide adenine dinucleotide | cytosol | 1.17.1.2 | ispH [BSU25160] | -
Di trans poly cis Decaprenyl diphosphateisopentenyl diphosphate undecaprenylcistransferase | 7 Isopentenyl diphosphate + Trans trans cis Geranylgeranyl pyrophosphate -> Di trans poly cis Undecaprenyl diphosphate + 7 Diphosphate | cytosol | - | uppS [BSU16530] | -
2-C-methyl-D-erythritol 4-phosphate cytidylyltransferase | 2-C-methyl-D-erythritol 4-phosphate + CTP + H+ -> 4-(cytidine 5'-diphospho)-2-C-methyl-D-erythritol + Diphosphate | cytosol | 2.7.7.60 | ispD [BSU00900] | -
2-oxoisovalerate dehydrogenase (acylating; 4-methyl-2-oxopentaoate) | 4-Methyl-2-oxopentanoate + Coenzyme A + Nicotinamide adenine dinucleotide <-> CO2 + Isovaleryl-CoA + Nicotinamide adenine dinucleotide - reduced | cytosol | 1.2.1.25 | bkdAA [BSU24050] and bkdAB [BSU24040] and bkdB [BSU24030] and lpdV [BSU24060] | -
2-oxoisovalerate dehydrogenase (acylating; 3-methyl-2-oxobutanoate) | 3-Methyl-2-oxobutanoate + Coenzyme A + Nicotinamide adenine dinucleotide -> CO2 + Isobutyryl-CoA + Nicotinamide adenine dinucleotide - reduced | cytosol | 1.2.1.25 | bkdAA [BSU24050] and bkdAB [BSU24040] and bkdB [BSU24030] and lpdV [BSU24060] | -
Acyl CoA dehydrogenase  isobutyryl CoA | 2 Isobutyryl-CoA + O2 -> 2 2-Methylprop-2-enoyl-CoA + 2 H2O | cytosol | 1.3.99.2 | ydbM [BSU04520] or ldeJ [BSU18260] or fadE [BSU32820] | -
Enoyl CoA hydratase  bacterial | 2-Methylprop-2-enoyl-CoA + H2O + H+ <-> S 3 Hydroxyisobutyryl CoA | cytosol | 4.2.1.17 | ldeF [BSU18220] or fadB [BSU28540] | -
2-oxoisovalerate dehydrogenase (acylating; 3-methyl-2-oxopentanoate) | (S)-3-Methyl-2-oxopentanoate + Coenzyme A + Nicotinamide adenine dinucleotide -> 2-Methylbutanoyl-CoA + CO2 + Nicotinamide adenine dinucleotide - reduced | cytosol | 1.2.1.25 | bkdAA [BSU24050] and bkdAB [BSU24040] and bkdB [BSU24030] and lpdV [BSU24060] | -
Acyl CoA dehydrogenase  2 methylbutnoyl CoA | 2 2-Methylbutanoyl-CoA + O2 -> 2 Trans-2-Methylbut-2-enoyl-CoA + 2 H2O | cytosol | 1.3.99.2 | ldeJ [BSU18260] or fadE [BSU32820] or ydbM [BSU04520] | -
2 Methylprop 2 enoyl CoA  2 Methylbut 2 enoyl CoA | Trans-2-Methylbut-2-enoyl-CoA + H2O <-> (S)-3-Hydroxy-2-methylbutyryl-CoA | cytosol | 4.2.1.17 | ldeF [BSU18220] or fadB [BSU28540] | -
3 hydroxyacyl CoA dehydrogenase  2 Methylacetoacetyl CoA | (S)-3-Hydroxy-2-methylbutyryl-CoA + Nicotinamide adenine dinucleotide <-> 2-Methyl-3-acetoacetyl-CoA + H+ + Nicotinamide adenine dinucleotide - reduced | cytosol | 1.1.1.35, 1.1.1.178 | fadN [BSU32840] | -
Glycerophosphodiester phosphodiesterase (Glycerophosphoethanolamine) | Sn-Glycero-3-phosphoethanolamine + H2O -> Ethanolamine + Glycerol 3-phosphate + H+ | cytosol | 3.1.4.46, 3.1.4.2 | glpQA [BSU02130] | -
3 hydroxyacyl CoA dehydrogenase | 3-Hydroxy-2-methylpropanoate + Nicotinamide adenine dinucleotide -> H+ + S Methylmalonate semialdehyde + Nicotinamide adenine dinucleotide - reduced | cytosol | - | fadN [BSU32840] | -
Acyl-carrier protein synthase | Apoprotein + Coenzyme A -> Acyl carrier protein + H+ + Adenosine 3',5'-bisphosphate | cytosol | 2.7.8.7 | acpS [BSU04620] | -
[acyl-carrier-protein] phosphodiesterase | Acyl carrier protein + H2O -> Apoprotein + H+ + Pantetheine 4'-phosphate | cytosol | 3.1.4.14 | azoJ [BSU19230] | -

Subsystem: Lipids